Text mining of the figure suggests these Homo sapiens genes: IL6, STAT3, ADAM17, JAK1, JAK2, JAK3, TYK2, IL6ST, LRPPRC, SOAT1, STAT1, STAT2, STAT4, STAT6, STAT5A, STAT5B

Caption: Schematic representation of IL-6-signaling pathways in CRC. (A) Classical signaling pathway, IL-6, binds to the membrane-bound IL-6R (mIL-6R), which then transmits the signal by recruiting and homodimerizing two glycoprotein 130 (gp130) subunits. (B) Cells which are not able to secrete mIL-6R, react to IL-6 through the alternative pathway, which is referred as the IL-6 trans-signaling pathway. In this pathway, a soluble receptor of IL-6 (sIL-6R) is released by alternative splicing or by A Disintegrin and Metalloprotease 17 (ADAM17) protease-mediated receptor shedding from the membrane. (C) The binding of the IL-6/mIL-6R or IL-6/sIL-6R complex to gp130 on tumor cells activates Janus kinases (JAKs) and STAT3 signaling and promotes tumor cell proliferation.
Paper: The Role of Inflammatory Mediators in Colorectal Cancer Hepatic Metastasis. Lavanya Goodla, et al. Cells. 2022 Aug;11(15):2313. PMC9367504, F2
Pathway figure: Inflammatory Mediators in Colorectal Cancer Hepatic Metastasis
